hsa-miR-6840-5p
Mus musculus, miRTarBase

Content: experimentally tested microRNA to target interactions; genes are those of the organism named

Weak evidence from HITS-CLIP聽, PMID 24038734 (1):
Vav3
